Operon: glrK
Species: Escherichia coli K-12 MG1655
Database: RegulonDB 14.5
Location: 2689671-2691098, reverse strand
Promoter sequences: the transcription start is the capital letter

Genes in order:
1. glrK (b2556): histidine kinase GlrK

Transcription units:
- glrK, from promoter glrKp (sigma70), start -25 from glrK, sequence caaagccgggtaattcccggctttgttgtatctgaacttcccctcggttagcatcaggctAttcgcgtctgacgagagtaa. Weak evidence.
